Protein complexes predicted from mass spectrometry experiments, hu.MAP 3.0, confidence level 2 of 6 (1 is the highest)
Organism: Homo sapiens
Each line gives the genes, then the name.

TGDS, GPD1, GPD1L -> Complex 07509.1
ATP6V0C, SLC14A1, VMA21, VMA12, ATP6V0D2, VMA22, ATP6V0A4 -> Complex 07510.1
MFSD12, SLC22A9, LMF2, PAQR5 -> Complex 07511.1
PLOD3, LAIR2, COLGALT1, RITA1, COL21A1, C1QTNF3 -> Complex 07512.1
CCDC50, ILKAP, MAB21L2 -> Complex 07513.1
PDHX, PDHA1, DLAT, PDHB, STAT5A, STAT5B, PDK1, PDK2, PDK3 -> Complex 07514.1
CREB1, ATF1, ARHGAP22 -> Complex 07515.1
WIZ, XAGE3, XAGE2, ZNF462, EHMT2, ZNF644, EHMT1, Q9UEU5 -> Complex 07516.1
TIGIT, ZDHHC6 -> Complex 07517.1
SNX3, PIN1, PCED1A -> Complex 07518.1
ACTG1, ASPM, MYO5C, PNMA2 -> Complex 07519.1
ARHGEF7, C12orf57, THAP7 -> Complex 07520.1
ACOT7, UBXN7, PDCD4, IL27, HPF1, WIF1 -> Complex 07521.1
FAM13A, PPP2R5A, C1orf21, DEPP1 -> Complex 07522.1
RIOK3, RBM10, PCNP, CCDC124, TRIR -> Complex 07523.1
FKBP4, NPB -> Complex 07524.1
OSM, C5orf22 -> Complex 07525.1
MARCHF5, CACFD1 -> Complex 07526.1
CD3E, GP1BB, CRYGS, LRRC8A -> Complex 07527.1
IDS, PPIB, PODN, PCSK9 -> Complex 07528.1
FIBP, TMEM94, C2CD5, CABLES1 -> Complex 07529.1
HYAL2, PON2 -> Complex 07530.1
RUFY3, RUFY2 -> Complex 07531.1
FBXO15, HINT3 -> Complex 07532.1
FTL, PSKH1, ERCC6L2, TRNP1, NEK5, KMT5C -> Complex 07533.1
TC2N, GPBP1L1 -> Complex 07534.1
GALE, TRAT1, DACT3 -> Complex 07535.1
SLCO6A1, LAPTM4B, RETREG1 -> Complex 07536.1
CCDC69, TOP3A, PITRM1, RMI2 -> Complex 07537.1
KIAA0408, AVEN -> Complex 07538.1
BTAF1, STARD3, COA6, ABHD17C, NIPA1, ADCK1, SLC60A1, ATL2, ABHD17A, CYSTM1 -> Complex 07539.1
EHD4, EHD1, EHD3 -> Complex 07540.1
MATN2, P2RX6, F2, HPR, A2M, C5, KNG1, APOC3, FGG, APCS, C4BPA, SAA2, ITIH2, ITIH1, GPX3, SAA4, UBE2U, GDPD1, PHF11 -> Complex 07541.1
NIPAL1, CCDC126, TMEM248 -> Complex 07542.1
UBE2Q1, EGLN2, C1QTNF2 -> Complex 07543.1
PLD2, DNAJA2, TUBB4A, TUBB, FAS, CAD, DNAJA1, ARL2, RPS27, TUBA1B, CDC42EP1, TUBB2A, CAPS, TUBA1A, TTC5, MADD, TBCD, TUBB6, TUBA4B, TCP11L1 -> Complex 07544.1
HYKK, ZNF292, GYPA, EVA1A -> Complex 07545.1
CREB3, CREB3L2, CREB3L4, PDGFC -> Complex 07546.1
PDE6D, ARL3, TBC1D10A, INPP5E, FBXO10 -> Complex 07547.1
CNGA1, WWC1 -> Complex 07548.1
